MNXR97132: Diacylglycerol ER export

Reaction: Diglyceride [side 1] = Diglyceride [side 2]
Mass and charge balanced. Transport between compartments.
Compounds:
- Diglyceride (MNXM162267; biggM:dag_cho)

The same reaction in each source database:
- BiGG DAG_CHOter (Diacylglycerol ER export): Diglyceride [cytosol] = Diglyceride [endoplasmic reticulum]
- BiGG DAGt_cho (Diacylglycerol transport): Diglyceride [cytosol] = Diglyceride [extracellular]
- BiGG EX_dag_cho_e (Exchange reaction for diglyceride): Diglyceride [model boundary] = Diglyceride [extracellular]
